Possible Homo sapiens genes, matched automatically to the figure's text: EGFR, ME2, RAG2, MAFK, APOE

Paper: PMC7966997
Pathway figure: EGFR pathway (Qiagen Pathway Central) shown as an interacting network for samples with maximal (top) or minimal (bottom) PAL in colorectal cancer (left) vs normal colon (right)
